Organism: Laribacter hongkongensis (strain HLHK9)

Sub-pathway: adenosylcobalamin from cob(II)yrinate a,c-diamide
Step 7 of 7: Adenosylcobinamide-GDP ribazoletransferase, gene cobS (LHK_03216), UniProt C1D6F9, EC 2.7.8.26
  alpha-ribazole + adenosylcob(III)inamide-GDP = adenosylcob(III)alamin + GMP + H(+) [RHEA:16049]
  alpha-ribazole 5'-phosphate + adenosylcob(III)inamide-GDP = adenosylcob(III)alamin 5'-phosphate + GMP + H(+) [RHEA:23560]
  Cofactors: Mg(2+)
  Location: Cell inner membrane; Multi-pass membrane protein
  Evidence for the pathway: by sequence model

Pathway: adenosylcobalamin biosynthesis (cofactor biosynthesis) in Laribacter hongkongensis (strain HLHK9).
